Reaction: selenite + 2 H(+) + 4 glutathione = glutathione disulfide + selenodiglutathione + 3 H2O
Mass and charge balanced.
Compounds:
- selenite (MNXM1157; chebi:18212), O3Se, charge -2, SMILES O=[Se]([O-])[O-]
- H(+) (MNXM1; mnx:PROTON), H, charge 1, SMILES [H+]
- glutathione (MNXM490899; chebi:57925), C10H16N3O6S, charge -1, SMILES [NH3+][C@@H](CCC(=O)N[C@@H](CS)C(=O)NCC(=O)[O-])C(=O)[O-]
- glutathione disulfide (MNXM1371191; chebi:58297), C20H30N6O12S2, charge -2, SMILES [NH3+][C@@H](CCC(=O)N[C@@H](CSSC[C@H](NC(=O)CC[C@H]([NH3+])C(=O)[O-])C(=O)NCC(=O)[O-])C(=O)NCC(=O)[O-])C(=O)[O-]
- selenodiglutathione (MNXM740172; chebi:71259), C20H30N6O12S2Se, charge -2, SMILES [NH3+][C@@H](CCC(=O)N[C@@H](CS[Se]SC[C@H](NC(=O)CC[C@H]([NH3+])C(=O)[O-])C(=O)NCC(=O)[O-])C(=O)NCC(=O)[O-])C(=O)[O-]
- H2O (WATER; mnx:WATER), H2O, charge 0, SMILES [H]O[H]

The same reaction in each source database:
- KEGG: Selenite + 4 Glutathione + 2 H+ <=> Selenodiglutathione + Glutathione disulfide + 3 H2O
- MetaCyc: selenite + 4 glutathione + 2 H+ => selenodiglutathione + glutathione disulfide + 3 H2O
- Rhea: selenite + 4 glutathione + 2 H(+) = selenodiglutathione + glutathione disulfide + 3 H2O
- ModelSEED: 4 GSH + 2 H+ + Selenite = 3 H2O + Oxidized glutathione + Selenodiglutathione

Names: Painter reaction; R09367

Source identifiers: KEGG R09367, MetaCyc RXN-12864, Rhea 34903, ModelSEED rxn16208
MetaNetX MNXR146401
